MNXR146468: Squalene synthase

Reaction: diphosphate + squalene + NADP(+) = Presqualene diphosphate + NADPH
Not balanced or not checked.
EC numbers: 1.3.1.96 (Botryococcus squalene synthase); 2.5.1.21 (squalene synthase)

The same reaction in each source database:
- BiGG SS (Squalene synthase): Nicotinamide adenine dinucleotide phosphate + Diphosphate + Squalene C30H50 = H+ + Nicotinamide adenine dinucleotide phosphate - reduced + Presqualene diphosphate
